Reaction: lycopene hydro-lyase (1-hydroxy-1,2-dihydrolycopene-forming)
KEGG reaction R07532

Equation
all-trans-Neurosporene + H2O <=> Chloroxanthin

Compounds
  H2O (C00001, H2O)
  all-trans-Neurosporene (C05431, C40H58)
  Chloroxanthin (C15892, C40H60O)

Substrate-product pairs
  all-trans-Neurosporene / Chloroxanthin (RC00966)

Pathways
  Carotenoid biosynthesis (map00906)
  Metabolic pathways (map01100)
  Biosynthesis of secondary metabolites (map01110)

Enzymes
  carotenoid 1,2-hydratase (EC 4.2.1.131)

Orthologs
  carotenoid 1,2-hydratase (crtC, K09844)

Comment
  hydroxyneurosporene dehydrogenase(crtC)

Cross-references
  RHEA: 54223
